Acetoin
Rattus norvegicus, Comparative Toxicogenomics Database, MeSH D000093

Effects on cell and tissue processes:
- [Clay affects acetoin metabolic process] which results in increased abundance of Acetoin, in Serum (PMID 34517062)
